DOC (cpd02047) in ModelSEED biochemistry

formula C21H30O3, charge 0, mass 330.0; SMILES C[C@]12CC[C@H]3[C@@H](CC=C4CC(=O)CC[C@@]43C)[C@@H]1CC[C@@H]2C(=O)CO; InChIKey JPWCNZGDJMCALE-YFWFAHHUSA-N

Synonyms: 11-Deoxycorticosterone; 11-deoxycorticosterone; 21-Hydroxy-4-pregnene-3,20-dione; 21-hydroxy-4-pregnene-3,20-dione; 21-hydroxypregn-4-ene-3,20-dione; 21-hydroxyprogesterone; 4-pregnen-21-ol-3,20-dione; Cortexone

KEGG C03205; MetaCyc 11-DEOXYCORTICOSTERONE; ChEBI 16973; BiGG 11docrtstrn

Formed in:
- NAD + 21-Hydroxypregnenolone <=> NADH + H+ + DOC (rxn02905, EC 1.1.1.145, 5.3.3.1)
- NADP + 21-Hydroxypregnenolone <=> NADPH + H+ + DOC (rxn02906, EC 1.1.1.145, 5.3.3.1)
- O2 + Progesterone + AH2 <=> H2O + DOC + A (rxn06130, EC 1.14.99.10)
- NADPH + O2 + H+ + Progesterone => H2O + NADP + DOC (rxn26987, EC 1.14.99.10)
- O2 + 2 H+ + Progesterone + 2 Reduced-adrenal-ferredoxins <=> H2O + DOC + 2 Oxidized-adrenal-ferredoxins (rxn47000)
- NAD + 4-pregnen-20,21-diol-3-one <=> NADH + H+ + DOC (rxn52498)
- O2 + Progesterone + reduced [NADPH--hemoprotein reductase] <=> H2O + H+ + DOC + oxidized [NADPH--hemoprotein reductase] (rxn52933)
- O2 + Progesterone + Reduced flavin <=> H2O + H+ + DOC + Flavin (rxn57649)
- DOC [inside] <=> DOC [outside] (rxn59300)
Consumed in:
- DOC <=> 20-Hydroxy-3-oxopregn-4-en-21-al (rxn02907, EC 5.3.1.21)
- O2 + 2 H+ + DOC + Reducedferredoxin <=> H2O + Corticosterone + Oxidizedferredoxin (rxn06507, EC 1.14.15.4)
- 3 O2 + DOC + 3 Reduced adrenodoxin <=> 4 H2O + Aldosterone + 3 Oxidized adrenodoxin (rxn14247, EC 1.14.15.4)
- NADPH + H+ + DOC <=> NADP + Allopregnane-21-ol-3,20-dione (rxn14322, EC 1.3.1.30)
- NADPH + O2 + H+ + DOC => H2O + NADP + Corticosterone (rxn26988, EC 1.14.15.4)
- O2 + 2 H+ + DOC + 2 Reduced-adrenal-ferredoxins <=> H2O + Corticosterone + 2 Oxidized-adrenal-ferredoxins (rxn40806, EC 1.14.15.4)
- NADH + H+ + DOC <=> NAD + 20-dihydro DOC (rxn43538)
- O2 + 2 H+ + DOC + 2 Reduced adrenodoxin <=> H2O + Corticosterone + 2 Oxidized adrenodoxin (rxn52214)
- NADPH + H+ + DOC <=> NADP + 5beta-dihydrodeoxycorticosterone (rxn52326)